A compound

Properties
  Formula: C3H3NO3R2

Reactions
  N-Substituted aminoacyl-tRNA + H2O <=> this compound + tRNA (R04238, EC 3.1.1.29)

This compound is N-Substituted amino acid.
KEGG compound C03523

Comment
  Generic compound in reaction hierarchy

Cross-references
  PubChem: 6331
